Organism: Homo sapiens
Modification: cleavage

Substrates and sites (the sources may list a subunit or partner of the modifying enzyme):
- EDN1: Arg52 [HPRD; PMID 9595387]; Arg92 [HPRD; PMID 9595387]

Enzyme: ECE1
Protein name: Endothelin-converting enzyme 1